Candidate Homo sapiens genes, from OCR of the figure and alias matching: RALGDS, RALA, PLD1

Caption: Signaling pathways that regulate cAMP-mediated WPB exocytosis. Stimulation of the β2-adrenergic receptor (β2AR) by epinephrine stimulates cAMP production by Gs-activated adenylate cyclase (AC). Emanating from cAMP, a PKA-dependent pathway induces the activation of the small GTPase RalA by RalGDS, while simultaneously Epac1 activates Rap1. Activated RalA promotes PLD1 activity as well as assembly of the exocyst complex. In parallel, activated Rap1 facilitates WPB exocytosis, possibly by inducing cytoskeletal rearrangements.
Paper: The Epac-Rap1 Signaling Pathway Controls cAMP-mediated Exocytosis of Weibel-Palade Bodies in Endothelial Cells. Kathinka W. E. M. van Hooren, et al. J Biol Chem. 2012 Jul 13;287(29):24713-24720. PMC3397898, FIGURE 6
Pathway figure: Signaling pathways that regulate cAMP-mediated WPB exocytosis
